CMP-3-deoxy-D-manno-octulosonate biosynthesis

Source: MetaCyc pathway diagram

Identifier: PWY-1269

Processes:
1. D-ribulose 5-phosphate <=> aldehydo-D-arabinose 5-phosphate
   catalysed by: GutQ (inhibited by Zn2+); KdsD (inhibited by p-chloromercuribenzoate, Zn2+, phosphate, Hg2+, Cd2+); AT3G54690.1
2. aldehydo-D-arabinose 5-phosphate => D-arabinofuranose 5-phosphate
3. D-arabinofuranose 5-phosphate + H2O + phosphoenolpyruvate => KDO-8P + phosphate
   catalysed by: KdsA (inhibited by Cd2+, diethylpyrocarbonate, phosphate, Cu2+, Zn2+, Hg2+, D-ribose 5-phosphate, KDO-8P); 3-deoxy-8-phosphooctulonate synthase
4. KDO-8P + H2O => Kdo + phosphate
   catalysed by: KdsC (needs or is activated by Mg2+, Co2+)
5. Kdo + CTP => CMP-Kdo + diphosphate
   catalysed by: CMP-3-deoxy-D-manno-2-octulosonate synthetase; KdsB (needs or is activated by Mg2+) (inhibited by CMP, 2β-deoxy Kdo)
